# Transferred to 2.1.4.1
EC 2.6.2.1
Class: Transferases > Transferring nitrogenous groups > Amidinotransferases (deleted sub-subclass)

Comment:
  Transferred entry: now EC 2.1.4.1 glycine amidinotransferase

History:
  EC 2.6.2.1 created 1961, deleted 1965
